esrrga (ZFIN:ZDB-GENE-030821-2)
Organism: Danio rerio
Type: Gene Ontology causal activity model

Annotated activities:
- esrrga has DNA-binding transcription factor activity [direct assay: PMID 15088146]
- esrrga acts causally upstream of or within DNA-templated transcription [direct assay: PMID 15088146]
- esrrga acts causally upstream of or within otic vesicle development [mutant phenotype: PMID 24744145]
Other statements:
- esrrga (located in nucleus) [curator inference: PMID 15088146]